# Zfp335 (zinc finger protein 335)

Organism: Mus musculus
Source: TRRUST v2
Content: regulatory links found by sentence-based text mining and checked by hand

Targets, direction not stated (1):
- Rest (RE1-silencing transcription factor): PMID 23178126
